Data on one enzyme class from the literature (BRENDA)
Reaction: 2-(glutathion-S-yl)-2-methylbut-3-en-1-ol = (3R)-3,4-epoxy-3-methylbut-1-ene + glutathione
Natural substrates and products in Rhodococcus sp.: (3R)-3,4-epoxy-3-methylbut-1-ene + glutathione -> 2-(glutathion-S-yl)-2-methylbut-3-en-1-ol [Van Hylckama Vlieg 1999]; cis-1,2-dichloroepoxyethane + glutathione -> 1,2-dichloro-2-(glutathion-S-yl)-ethan-1-ol [Van Hylckama Vlieg 1999]; epoxypropane + glutathione -> 2-(glutathion-S-yl)-propan-1-ol [Van Hylckama Vlieg 1999]; trans-1,2-dichloroepoxyethane + glutathione -> 1,2-dichloro-2-(glutathion-S-yl)-ethan-1-ol [Van Hylckama Vlieg 1999]
Substrates and products in Rhodococcus sp.: (3R)-3,4-epoxy-3-methylbut-1-ene + glutathione -> 2-(glutathion-S-yl)-2-methylbut-3-en-1-ol (i.e. isoprene monoxide. Nucleophilic attack of GSH occurs on the tertiary carbon atom of the epoxide ring; product: i.e. 1-hydroxy-2-glutathionyl-2-methyl-3-butene) [Van Hylckama Vlieg 1998]; 1,2-epoxybutane + glutathione -> 2-(glutathion-S-yl)-butan-1-ol (26% of the activity with (3R)-3,4-epoxy-3-methylbut-1-ene) [Van Hylckama Vlieg 1998]; 1,2-epoxyhexane + glutathione -> 2-(glutathion-S-yl)-hexan-1-ol (25% of the activity with (3R)-3,4-epoxy-3-methylbut-1-ene) [Van Hylckama Vlieg 1998]; cis-1,2-dichloroepoxyethane + glutathione -> 1,2-dichloro-2-(glutathion-S-yl)-ethan-1-ol (4% of the activity with (3R)-3,4-epoxy-3-methylbut-1-ene) [Van Hylckama Vlieg 1998]; cis-2,3-epoxybutane + glutathione -> 3-(glutathion-S-yl)-butan-2-ol (13% of the activity with (3R)-3,4-epoxy-3-methylbut-1-ene) [Van Hylckama Vlieg 1998]; epibromohydrin + glutathione -> 3-bromo-2-(glutathion-S-yl)-propan-1-ol (25% of the activity with (3R)-3,4-epoxy-3-methylbut-1-ene) [Van Hylckama Vlieg 1998]; epichlorohydrin + glutathione -> 3-chloro-2-(glutathion-S-yl)-propan-1-ol (31% of the activity with (3R)-3,4-epoxy-3-methylbut-1-ene) [Van Hylckama Vlieg 1998]; epifluorohydrin + glutathione -> 3-fluoro-2-(glutathion-S-yl)-propan-1-ol (28% of the activity with (3R)-3,4-epoxy-3-methylbut-1-ene) [Van Hylckama Vlieg 1998]; epithiopropane + glutathione -> 2-(glutathion-S-yl)-propanthiol (34% of the activity with (3R)-3,4-epoxy-3-methylbut-1-ene) [Van Hylckama Vlieg 1998]; epoxyethane + glutathione -> 2-(glutathion-S-yl)-ethan-1-ol (37% of the activity with (3R)-3,4-epoxy-3-methylbut-1-ene) [Van Hylckama Vlieg 1998]; epoxypropane + glutathione -> 2-(glutathion-S-yl)-propan-1-ol (32% of the activity with (3R)-3,4-epoxy-3-methylbut-1-ene) [Van Hylckama Vlieg 1998]
Inhibitors (-) in Rhodococcus sp.: not inhibitory: 1 mM MnCl2, CoCl2, CuSO4, MgSO4, RbCl2, or ZnSO4 [Van Hylckama Vlieg 1998]; 1,2-Epoxybutane (addition of low concentrations of 1,2-epoxybutane and 1,2-epoxyhexane strongly inhibits growth on isoprene but not growth on ethanol and irreversibly inhibits the epoxide-degrading activity) [Van Hylckama Vlieg 1999]; 1,2-epoxyhexane (addition of low concentrations of 1,2-epoxybutane and 1,2-epoxyhexane strongly inhibits growth on isoprene but not growth on ethanol and irreversibly inhibits the epoxide-degrading activity) [Van Hylckama Vlieg 1999]
KM in Rhodococcus sp.: 0.1 mM for cis-1,2-dichloroepoxyethane (pH 8.5, 30°C) [Van Hylckama Vlieg 1998]; 0.3 mM for (3R)-3,4-epoxy-3-methylbut-1-ene (pH 8.5, 30°C) [Van Hylckama Vlieg 1998]
Function in Rhodococcus sp.: physiological function (the enzyme is a glutathione S-transferase involved in the metabolism of isoprene and able to detoxify reactive epoxides produced by monooxygenation of chlorinated ethenes) [Van Hylckama Vlieg 1999]
Subunits in Rhodococcus sp.: dimer (2 * 27000, SDS-PAGE) [Van Hylckama Vlieg 1998]
Molecular weight in Rhodococcus sp.: 27000 Da (2 * 27000, SDS-PAGE) [Van Hylckama Vlieg 1998]; 46000 Da (gel filtration) [Van Hylckama Vlieg 1998]
Storage in Rhodococcus sp.: 4°C or -20°C, storable for 3 months with less than 20% loss of activity [Van Hylckama Vlieg 1998]
Application in Rhodococcus sp.: degradation (enzyme is involved in degradation of primary oxidation products of isoprene, cis-1,2-dichloroethanol, and trans-1,2-dichloroethanol) [Van Hylckama Vlieg 1999]

Enzyme: EC 4.4.1.34: isoprene-epoxide-glutathione S-transferase.
Class: Lyases > Carbon-sulfur lyases > Carbon-sulfur lyases (only sub-subclass identified to date)
Synonyms: IsoI, isol
MetaCyc pathways: isoprene degradation
Protein in Rhodococcus sp.: isoI (Q9RBP4) [Van Hylckama Vlieg 1998, Van Hylckama Vlieg 1999]
Names used in Rhodococcus sp.: IsoI [Van Hylckama Vlieg 1999]

References:
[Van Hylckama Vlieg 1998] Van Hylckama Vlieg, J.; Kingma, J.; Van Den Wijngaard, A.; Janssen, D. A glutathione S-transferase with activity towards cis-1,2-dichloroepoxyethane is involved in isoprene utilization by Rhodococcus sp. strain AD45 (1998), Appl. Environ. Microbiol., 64, 2800-2805.
[Van Hylckama Vlieg 1999] Van Hylckama Vlieg, J.; Kingma, J.; Kruizinga, W.; Janssen, D. Purification of a glutathione S-transferase and a glutathione conjugate-specific dehydrogenase involved in isoprene metabolism in Rhodococcus sp. strain AD45 (1999), J. Bacteriol., 181, 2094-2101.